Transport systems of one family in the Transporter Classification Database (Holins).

Putative holin
Example: Putative holin of Meiothermus silvanus [Deinococcus/Thermus]
Protein: D7BCU4 - Putative uncharacterized protein - Meiothermus silvanus (strain ATCC 700542 / DSM 9946 / VI-R2) - 3 TMS

Name of this entry: The Deinococcus/Thermus Holin (D/T-Hol) Family (TC 1.E.41).